Organism: Histophilus somni (strain 129Pt) (Haemophilus somnus)

Sub-pathway: AMP from ADP
Step 1 of 1: Adenylate kinase, gene adk (HS_0648), UniProt Q0I2Y5, EC 2.7.4.3
  AMP + ATP = 2 ADP [RHEA:12973]
  Location: Cytoplasm
  Evidence for the pathway: by sequence model

Sub-pathway: AMP from adenine
Step 1 of 1: Adenine phosphoribosyltransferase, gene apt (HS_1201), UniProt Q0I3U5, EC 2.4.2.7
  AMP + diphosphate = 5-phospho-alpha-D-ribose 1-diphosphate + adenine [RHEA:16609]
  Location: Cytoplasm
  Function: Catalyzes a salvage reaction resulting in the formation of AMP, that is energically less costly than de novo synthesis.
  Evidence for the pathway: by sequence model

Pathway: AMP biosynthesis via salvage pathway (purine metabolism) in Histophilus somni (strain 129Pt) (Haemophilus somnus).
